Pathway Analysis of Liver Metabolism under Stressed Condition
Pathway Analysis of Liver Metabolism under Stressed Condition. Mehmet Ali Orman, et al. J Theor Biol. ;272(1):131-140. PMC3038651, F1

Five different elementary modes are identified for the simple network in matrix form A where rows represent the reactions and columns indicate the modes. A* is matrix of elementary modes including only internal reactions.
